DNAJB2 (Homo sapiens): relations recorded in PhosphoSitePlus

DNAJB2 has its phosphorylation controlled by CSNK2A1 [PMID 24275569, 27251275, 28031292].